XMP biosynthesis via de novo pathway in Staphylococcus epidermidis (strain ATCC 12228 / FDA PCI 1200)

Class: Purine metabolism

Sub-pathway: XMP from IMP
Step 1 of 1: Inosine-5'-monophosphate dehydrogenase, gene guaB (SE_2348), UniProt Q8CMQ7, EC 1.1.1.205
  IMP + NAD(+) + H2O = XMP + NADH + H(+) [RHEA:11708]
  Cofactors: K(+)
  Regulation: Mycophenolic acid (MPA) is a non-competitive inhibitor that prevents formation of the closed enzyme conformation by binding to the same site as the amobile flap. In contrast, mizoribine monophosphate (MZP) is a competitive inhibitor that induces the closed conformation. MPA is a potent inhibitor of mammalian IMPDHs but a poor inhibitor of the bacterial enzymes. MZP is a more potent inhibitor of bacterial IMPDH.
  Function: Catalyzes the conversion of inosine 5'-phosphate (IMP) to xanthosine 5'-phosphate (XMP), the first committed and rate-limiting step in the de novo synthesis of guanine nucleotides, and therefore plays an important role in the regulation of cell growth.
  Evidence for the pathway: by sequence model
